One subsystem of OptFlux repository model iCM925, a genome-scale metabolic model of an organism that the file does not name: 1 reaction and 1 gene.

reaction | equation | compartment | EC | gene rule | PMID
Cystathionine g lyase | cyst-L + h2o → 2obut + cys-L + nh4 | cytoplasm | 4.4.1.1 | Cbei_0629 | -

Subsystem: Cysteine and methionine metabolism /// Glycine, serine and threonine metabolism /// Nitrogen metabolism